EC 1.13.11.41: 2,4'-dihydroxyacetophenone dioxygenase

Class: Oxidoreductases (EC 1.-.-.-) > Acting on single donors with incorporation of molecular oxygen (oxygenases). The oxygen incorporated need not be derived from O2 (EC 1.13.-.-) > With incorporation of two atoms of oxygen (EC 1.13.11.-)
Reaction catalysed:
- 2,4'-dihydroxyacetophenone + O2 = 4-hydroxybenzoate + formate + 2 H(+)
Rhea reactions: 2,4'-dihydroxyacetophenone + O2 = 4-hydroxybenzoate + formate + 2 H(+) (RHEA:24416)
